Reactions of EC class no EC number outside named pathways (BKMS-react) (part 7 of 12)

1106. [DNA ligase]-N6-(5'-adenylyl)-L-lysine + [RNA]-3'-ribonucleoside-3'-phosphate + H+ = [RNA]-3'-ribonucleoside-3'-(5'-diphosphoadenosine) + [RNA ligase]-L-lysine
   enzyme: no enzyme assigned
   note: natural substrates, nucleotide, protein
   ids: MetaCyc RXN-17929
1107. [RNA 3'-phosphate cyclase]-Ntau-(5'-adenylyl)-L-histidine + [RNA]-3'-ribonucleoside-3'-phosphate + H+ = [RNA]-3'-ribonucleoside-3'-(5'-diphosphoadenosine) + [RNA 3'-phosphate cyclase]-L-histidine
   enzyme: no enzyme assigned
   note: natural substrates, nucleotide, protein
   ids: MetaCyc RXN-17931
1108. 5'-guanosyl [RNA 3'-phosphate cyclase]-Ntau-phosphono-L-histidine + [RNA]-3'-ribonucleoside-3'-phosphate + H+ = [RNA]-3'-ribonucleoside-3'-(5'-diphosphoguanosine) + [RNA 3'-phosphate cyclase]-L-histidine
   enzyme: no enzyme assigned
   note: natural substrates, nucleotide, protein
   ids: MetaCyc RXN-17933
1109. [RNA]-3'-ribonucleoside-3'-(5'-diphosphoguanosine) = [RNA]-3'-ribonucleoside-2,3'-cyclophosphate + GMP + H+
   enzyme: no enzyme assigned
   note: natural substrates, nucleotide
   ids: MetaCyc RXN-17934
1110. GTP + [RNA ligase]-L-histidine = [RNA ligase]-Ntau-(5'-guanosyl-phosphono)-L-histidine + diphosphate
   enzyme: no enzyme assigned
   note: natural substrates, protein
   ids: MetaCyc RXN-17935
1111. [RNA ligase]-Ntau-(5'-guanosyl-phosphono)-L-histidine + [RNA]-3'-ribonucleoside-3'-phosphate + H+ = [RNA]-3'-ribonucleoside-3'-(5'-diphosphoguanosine) + [RNA ligase]-L-histidine
   enzyme: no enzyme assigned
   note: natural substrates, nucleotide, protein
   ids: MetaCyc RXN-17936
1112. [DNA ligase]-N6-(5'-adenylyl)-L-lysine + [DNA]-nucleotide-3'-phosphate + H+ = [DNA]-3'-(5'-diphosphoadenosine) + [DNA ligase]-L-lysine
   enzyme: no enzyme assigned
   note: natural substrates, nucleotide, protein
   ids: MetaCyc RXN-17937
1113. tetracycline + dioxygen + NADPH = 3-[(2Z,4Z)-5-carbamoyl-3-(dimethylamino)-4-hydroxypenta-2,4-dien-1-yl]-1,8-dihydroxy-4-methylnaphthalene-2-carboxylate + NADP+ + H2O + carbon monoxide
   enzyme: no enzyme assigned
   note: natural substrates
   ids: MetaCyc RXN-17971
1114. 3-[(2Z,4Z)-5-carbamoyl-3-(dimethylamino)-4-hydroxypenta-2,4-dien-1-yl]-1,8-dihydroxy-4-methylnaphthalene-2-carboxylate + H+ = (2Z)-4-{9,10-dihydroxy-5-methyl-1-oxo-3H,4H-naphtho[2,3-c]pyran-3-yl}-4-(dimethylamino)-3-hydroxybut-2-enamide
   enzyme: no enzyme assigned
   note: natural substrates
   ids: MetaCyc RXN-17972
1115. (+)-dehydrodiconiferyl acid aldehyde + H2O = (+)-dehydrodiconiferyl acid gem-diol
   enzyme: no enzyme assigned
   note: All aldehydes are in equilibrium with a hydrated gem-diol form. For example, acertaldehyde is ~60% hydrated in solution near neutral pH |CITS: [6775515]|.; natural substrates
   ids: MetaCyc RXN-18024
1116. carbonate = hydrogencarbonate + H+
   enzyme: no enzyme assigned
   note: natural substrates
   ids: MetaCyc RXN-18031
1117. hydrogencarbonate = carbonate + H+
   enzyme: no enzyme assigned
   note: natural substrates
   ids: MetaCyc RXN-18032
1118. [(1rarr4)-beta-D-glucosyl]n-1-(1rarr4)-D-glucono-1,5-lactone + H2O = [(1rarr4)-beta-D-glucosyl]n-1-(1rarr4)-D-gluconate + H+
   enzyme: no enzyme assigned
   note: natural substrates, polymer
   ids: MetaCyc RXN-18077
1119. tetracenomycin A2 + dioxygen + NADPH + H+ = 4-hydroxytetracenomycin A2 + H2O + NADP+
   enzyme: no enzyme assigned
   note: It has been shown that the 4- and 12a-OH groups of the product are derived from two separate dioxygen molecules, while the 4a-OH group is derived from a water molecule |CITS: [11009387]|. Thus water is both used as a substrate and formed from molecular oxygen during catalysis.; natural substrates
   ids: MetaCyc RXN-18104
1120. 4-hydroxytetracenomycin A2 + dioxygen = tetracenomycin A2 epoxyquinone + H2O
   enzyme: no enzyme assigned
   note: It has been shown that the 4- and 12a-OH groups of the product are derived from two separate dioxygen molecules, while the 4a-OH group is derived from a water molecule |CITS: [11009387]|. Thus water is both used as a substrate and formed from molecular oxygen during catalysis.; natural substrates
   ids: MetaCyc RXN-18105
1121. tetracenomycin A2 epoxyquinone + H2O = 4-dehydro-tetracenomycin C
   enzyme: no enzyme assigned
   note: natural substrates
   ids: MetaCyc RXN-18106
1122. 4-dehydro-tetracenomycin C + NADPH + H+ = tetracenomycin C + NADP+
   enzyme: no enzyme assigned
   note: It has been shown that the 4- and 12a-OH groups of the product are derived from two separate dioxygen molecules, while the 4a-OH group is derived from a water molecule |CITS: [11009387]|. Thus water is both used as a substrate and formed from molecular oxygen during catalysis.; natural substrates
   ids: MetaCyc RXN-18107
1123. isocyanurate = cyanurate
   enzyme: no enzyme assigned
   note: natural substrates
   ids: MetaCyc RXN-18157
1124. (E)-omega-(methylsulfanyl)alkanal oxime + dioxygen + reduced [NADPH-hemoprotein reductase] = 1-(methylsulfanyl)-n-aci-nitroalkane + H2O + oxidized [NADPH-hemoprotein reductase]
   enzyme: no enzyme assigned
   note: natural substrates, generic, protein
   ids: MetaCyc RXN-18169
1125. 1-(methylsulfanyl)-n-aci-nitroalkane + glutathione = (Z)-1-(glutathion-S-yl)-N-hydroxy-omega-(methylsulfanyl)alkan-1-imine + H2O
   enzyme: no enzyme assigned
   note: natural substrates, generic
   ids: MetaCyc RXN-18170
1126. L-polyhomomethionine + dioxygen + reduced [NADPH-hemoprotein reductase] = L-N-hydroxypolyhomomethionine + H2O + oxidized [NADPH-hemoprotein reductase] + H+
   enzyme: no enzyme assigned
   note: natural substrates, generic, polymer, protein
   ids: MetaCyc RXN-18172
1127. L-N-hydroxypolyhomomethionine + dioxygen + reduced [NADPH-hemoprotein reductase] = L-N,N-dihydroxypolyhomomethionine + H2O + oxidized [NADPH-hemoprotein reductase]
   enzyme: no enzyme assigned
   note: natural substrates, generic, polymer, protein
   ids: MetaCyc RXN-18173
1128. 3-ethylmalate + NAD+ = 3-ethyl-2-oxosuccinate + NADH + H+
   enzyme: no enzyme assigned
   note: natural substrates
   ids: MetaCyc RXN-18210
1129. 3-ethyl-2-oxosuccinate + H+ = 2-oxovalerate + CO2
   enzyme: no enzyme assigned
   note: natural substrates
   ids: MetaCyc RXN-18211
1130. N-(sulfonatooxy)prop-2-enimidothioate = allyl isothiocyanate + sulfate
   enzyme: no enzyme assigned
   note: natural substrates
   ids: MetaCyc RXN-18220
1131. thiocyanate = isothiocyanate
   enzyme: no enzyme assigned
   note: natural substrates
   ids: MetaCyc RXN-18232
1132. CDP-glycerol + H2O = cytidine + phosphate + sn-glycerol 3-phosphate + H+
   enzyme: no enzyme assigned
   note: natural substrates
   ids: MetaCyc RXN-18241
1133. 5,10-methenyltetrahydromethanopterin + H2O = 10-formyl-tetrahydromethanopterin + H+
   enzyme: no enzyme assigned
   note: natural substrates
   ids: MetaCyc RXN-18265
1134. protoheme + dioxygen + reduced [NADPH-hemoprotein reductase] = alpha-hydroxyheme + H2O + oxidized [NADPH-hemoprotein reductase]
   enzyme: no enzyme assigned
   note: natural substrates, generic, protein
   ids: MetaCyc RXN-18341
1135. alpha-hydroxyheme + dioxygen + H+ = verdoheme + carbon monoxide + H2O
   enzyme: no enzyme assigned
   note: natural substrates
   ids: MetaCyc RXN-18342
1136. verdoheme + dioxygen + reduced [NADPH-hemoprotein reductase] + H+ = iron(III)-biliverdine-IX alpha + H2O + oxidized [NADPH-hemoprotein reductase]
   enzyme: no enzyme assigned
   note: natural substrates, generic, protein
   ids: MetaCyc RXN-18343
1137. iron(III)-biliverdine-IX alpha + reduced [NADPH-hemoprotein reductase] = (Z,Z)-biliverdin-IX alpha + Fe2+ + oxidized [NADPH-hemoprotein reductase]
   enzyme: no enzyme assigned
   note: natural substrates, generic, protein
   ids: MetaCyc RXN-18344
1138. (4S)- 2,3-dehydroflavan-3,4-diol = 3,4-dehydro-3,4-flavan-diol
   enzyme: no enzyme assigned
   note: natural substrates
   ids: MetaCyc RXN-18350
1139. 3,4-dehydro-3,4-flavan-diol = dihydroflavonol
   enzyme: no enzyme assigned
   note: natural substrates
   ids: MetaCyc RXN-18351
1140. (4S)-2,3-dehydro-leucocyanidin = cyanidin + H2O + H+
   enzyme: no enzyme assigned
   note: The enzyme is involved in the pathway by which many flowering plants make anthocyanin (glycosylated anthocyandin) flower pigments.; natural substrates
   ids: MetaCyc RXN-18353
1141. (2Z,4Z)-2-chloro-3-hydroxyhexa-2,4-dienedioate = 5-chloromaleylacetate
   enzyme: no enzyme assigned
   note: natural substrates
   ids: MetaCyc RXN-18364
1142. 2-dehydro-3-deoxy-D-octonate = 3-deoxy-alpha-D-manno-2-octulosonate
   enzyme: no enzyme assigned
   note: natural substrates
   ids: MetaCyc RXN-18392
1143. S-adenosyl-L-methionine + 71-hydroxybacteriochlorophyllide c + H2O = 71,71-dihydroxybacteriochlorophyllide c + 5'-deoxyadenosine + L-methionine + H+
   enzyme: no enzyme assigned
   note: natural substrates
   ids: MetaCyc RXN-18412
1144. S-adenosyl-L-methionine + bacteriochlorophyllide d + H2O = 71-hydroxybacteriochlorophyllide d + 5'-deoxyadenosine + L-methionine + H+
   enzyme: no enzyme assigned
   note: natural substrates
   ids: MetaCyc RXN-18423
1145. S-adenosyl-L-methionine + 71-hydroxybacteriochlorophyllide d + H2O = 71,71-dihydroxybacteriochlorophyllide d + 5'-deoxyadenosine + L-methionine + H+
   enzyme: no enzyme assigned
   note: natural substrates
   ids: MetaCyc RXN-18424
1146. 71,71-dihydroxybacteriochlorophyllide d = bacteriochlorophyllide f + H2O
   enzyme: no enzyme assigned
   note: natural substrates
   ids: MetaCyc RXN-18425
1147. (+)-7-epi-12-hydroxyjasmonoyl-L-phenylalanine + reduced [NADPH-hemoprotein reductase] + dioxygen = (+)-7-epi-12-oxojasmonoyl-L-phenylalanine + oxidized [NADPH-hemoprotein reductase] + H2O
   enzyme: no enzyme assigned
   note: natural substrates, generic, protein
   ids: MetaCyc RXN-18485
1148. (+)-7-epi-12-oxojasmonoyl-L-phenylalanine + reduced [NADPH-hemoprotein reductase] + dioxygen = (+)-7-epi-12-hydroxy-12-oxojasmonoyl-L-phenylalanine + H2O + oxidized [NADPH-hemoprotein reductase] + H+
   enzyme: no enzyme assigned
   note: natural substrates, generic, protein
   ids: MetaCyc RXN-18486
1149. 12-hydroxyjasmonoyl-L-amino acid + reduced [NADPH-hemoprotein reductase] + dioxygen = 12-oxojasmonoyl-L-amino acid + oxidized [NADPH-hemoprotein reductase] + H2O
   enzyme: no enzyme assigned
   note: natural substrates, generic, protein
   ids: MetaCyc RXN-18491
1150. 12-oxojasmonoyl-L-amino acid + reduced [NADPH-hemoprotein reductase] + dioxygen = 12-hydroxy-12-oxojasmonoyl-L-amino acid + H2O + oxidized [NADPH-hemoprotein reductase] + H+
   enzyme: no enzyme assigned
   note: natural substrates, generic, protein
   ids: MetaCyc RXN-18492
1151. 2-amino-5-oxohexanoate = 1-pyrroline-2-methyl-5-carboxylate + H2O + H+
   enzyme: no enzyme assigned
   note: natural substrates
   ids: MetaCyc RXN-18501
1152. 4-coumarate + ammonium = beta-tyrosine
   enzyme: no enzyme assigned
   note: natural substrates
   ids: MetaCyc RXN-18526
1153. cinnamate + ammonium = (3R)-beta-phenylalanine
   enzyme: no enzyme assigned
   note: natural substrates
   ids: MetaCyc RXN-18527
1154. (arachidoyl)adenylate + holo-[(phenol)carboxyphthiodiolenone synthase] = arachidoyl-[(phenol)carboxyphthiodiolenone synthase] + AMP + H+
   enzyme: no enzyme assigned
   note: natural substrates, protein
   ids: MetaCyc RXN-18546
1155. (6Z,9Z,12Z,15Z)-3-oxo-2-[(2Z,5Z,8Z,11Z)-tetradeca-2,5,8,11-tetraen-1-yl]octadeca-6,9,12,15-tetraenoate + H+ = hentriaconta-3,6,9,12,19,22,25,28-octaene-16-one + CO2
   enzyme: no enzyme assigned
   note: natural substrates
   ids: MetaCyc RXN-18571
1156. electron-transfer quinol + oxidized ferredoxin [iron-sulfur] cluster = electron-transfer quinone + reduced ferredoxin [iron-sulfur] cluster + H+
   enzyme: no enzyme assigned
   note: natural substrates, generic, protein
   ids: MetaCyc RXN-18578
1157. oxidized [NapC protein] + e- = reduced [NapC protein]
   enzyme: no enzyme assigned
   note: natural substrates, generic, protein
   ids: MetaCyc RXN-18581
1158. oxidized [NrfB protein] + e- = reduced [NrfB protein]
   enzyme: no enzyme assigned
   note: natural substrates, generic, protein
   ids: MetaCyc RXN-18603
1159. (3R)-3-hydroxy-16-methoxy-1,2-didehydro-2,3-dihydrotabersonine = 3-epoxy-16-methoxy-2,3-dihydrotabersonine
   enzyme: no enzyme assigned
   note: natural substrates
   ids: MetaCyc RXN-18617
1160. 3-hydroxy-2-oxopropyl 7-methyl-3-oxooctanoate = 4-(hydroxymethyl)-3-(5-methylhexanoyl)-5H-furan-2-one + H2O
   enzyme: no enzyme assigned
   note: natural substrates
   ids: MetaCyc RXN-18644
1161. signal peptide + H2O = peptide
   enzyme: no enzyme assigned
   note: natural substrates, generic
   ids: MetaCyc RXN-18678
1162. [L-cysteine desulfurase]-S-sulfanyl-L-cysteine + [TusA]-L-cysteine = [L-cysteine desulfurase]-L-cysteine + [TusA sulfur-carrier protein]-S-sulfanyl-L-cysteine
   enzyme: no enzyme assigned
   note: natural substrates, protein
   ids: MetaCyc RXN-18707
1163. peroxynitrite = nitrate
   enzyme: no enzyme assigned
   note: natural substrates
   ids: MetaCyc RXN-18723
1164. 2-hydroxyflavanone = 2'-hydroxy-beta-oxodihydrochalcone
   enzyme: no enzyme assigned
   note: natural substrates
   ids: MetaCyc RXN-18731
1165. dioxygen + H+ + e- = H2O
   enzyme: no enzyme assigned
   note: natural substrates
   ids: MetaCyc RXN-18749,RXN0-5265,RXN1YI0-21
1166. (E)-2-(4-hydroxyphenyl)-N-(sulfonatooxy)ethenimidothioate = 4-hydroxybenzyl isothiocyanate + sulfate + H+
   enzyme: no enzyme assigned
   note: natural substrates
   ids: MetaCyc RXN-18765
1167. 4-hydroxybenzyl isothiocyanate + H2O = 4-hydroxybenzyl alcohol + thiocyanate + H+
   enzyme: no enzyme assigned
   note: natural substrates
   ids: MetaCyc RXN-18766
1168. helicin + reduced two electron carrier = salicin + oxidized electron carrier
   enzyme: no enzyme assigned
   note: natural substrates, generic
   ids: MetaCyc RXN-18822
1169. orsellinoyl-[pks] + H2O = orsellinate + holo acp domain within a [polyketide synthase] + H+
   enzyme: no enzyme assigned
   note: natural substrates, generic, polymer, protein
   ids: MetaCyc RXN-18835
1170. excited state blue fluorescent protein = ground state blue fluorescent protein + hnu
   enzyme: no enzyme assigned
   note: This reaction only occurs in vitro in the absence of |FRAME: GFP "a green fluorescent protein"|. In vivo, the energy is transferred from the excited state blue fluorescent protein to the green fluorescent protein by Förster resonance energy transfer (FRET), a non-radiative energy-transfer process |CITS: [4151620]|.; natural substrates, generic, protein
   ids: MetaCyc RXN-18870
1171. ent-isokauren-2beta-ol + dioxygen + reduced [NADPH-hemoprotein reductase] = ent-isokaurene-2beta,3beta-diol + H2O + oxidized [NADPH-hemoprotein reductase]
   enzyme: no enzyme assigned
   note: natural substrates, generic, protein
   ids: MetaCyc RXN-18938
1172. cucurbitadienol + reduced [NADPH-hemoprotein reductase] + dioxygen = 11-hydroxycucurbitadienol + oxidized [NADPH-hemoprotein reductase] + H2O
   enzyme: no enzyme assigned
   note: natural substrates, generic, protein
   ids: MetaCyc RXN-18953
1173. 11-hydroxycucurbitadienol + reduced [NADPH-hemoprotein reductase] + dioxygen = 11-oxocucurbitadienol + oxidized [NADPH-hemoprotein reductase] + H2O
   enzyme: no enzyme assigned
   note: natural substrates, generic, protein
   ids: MetaCyc RXN-18954
1174. isocryptoxanthin + dioxygen + reduced two electron carrier = 4,4-dihydroxy-beta,beta-carotene + H2O + oxidized electron carrier
   enzyme: no enzyme assigned
   note: natural substrates, generic
   ids: MetaCyc RXN-18957,RXN-18961
1175. 4,4-dihydroxy-beta,beta-carotene = echinenone + H2O
   enzyme: no enzyme assigned
   note: natural substrates
   ids: MetaCyc RXN-18958
1176. zeaxanthin + dioxygen + reduced two electron carrier = 4-hydroxyzeaxanthin + H2O + oxidized electron carrier
   enzyme: no enzyme assigned
   note: natural substrates, generic
   ids: MetaCyc RXN-18960
1177. 4-hydroxyzeaxanthin + dioxygen + reduced two electron carrier = 4,4-dihydroxyzeaxanthin + H2O + oxidized electron carrier
   enzyme: no enzyme assigned
   note: natural substrates, generic
   ids: MetaCyc RXN-18962
1178. 4,4-dihydroxyzeaxanthin = adonixanthin + H2O
   enzyme: no enzyme assigned
   note: natural substrates
   ids: MetaCyc RXN-18963
1179. echinenone + dioxygen + reduced two electron carrier = 4'-hydroxyechinenone + H2O + oxidized electron carrier
   enzyme: no enzyme assigned
   note: natural substrates, generic
   ids: MetaCyc RXN-18964
1180. 4'-hydroxyechinenone + dioxygen + reduced two electron carrier = 4,4'-dihydroxyechinenone + H2O + oxidized electron carrier
   enzyme: no enzyme assigned
   note: natural substrates, generic
   ids: MetaCyc RXN-18965
1181. 4,4'-dihydroxyechinenone = canthaxanthin + H2O
   enzyme: no enzyme assigned
   note: natural substrates
   ids: MetaCyc RXN-18966
1182. adonixanthin + dioxygen + reduced two electron carrier = 4'-hydroxyadonixanthin + H2O + oxidized electron carrier
   enzyme: no enzyme assigned
   note: natural substrates, generic
   ids: MetaCyc RXN-18967
1183. 4'-hydroxyadonixanthin + dioxygen + reduced two electron carrier = 4,4'-dihydroxyadonixanthin + H2O + oxidized electron carrier
   enzyme: no enzyme assigned
   note: natural substrates, generic
   ids: MetaCyc RXN-18968
1184. 4,4'-dihydroxyadonixanthin = (3S,3'S)-astaxanthin + H2O
   enzyme: no enzyme assigned
   note: natural substrates
   ids: MetaCyc RXN-18969
1185. 3-hydroxyechinenone + dioxygen + reduced two electron carrier = 3,4'-dihydroxyechinenone + H2O + oxidized electron carrier
   enzyme: no enzyme assigned
   note: natural substrates, generic
   ids: MetaCyc RXN-18970
1186. 3,4'-dihydroxyechinenone + dioxygen + reduced two electron carrier = 3,4,4'-trihydroxyechinenone + H2O + oxidized electron carrier
   enzyme: no enzyme assigned
   note: natural substrates, generic
   ids: MetaCyc RXN-18971
1187. 3,4,4'-trihydroxyechinenone = adonirubin + H2O
   enzyme: no enzyme assigned
   note: natural substrates
   ids: MetaCyc RXN-18972
1188. all-trans-4,4'-diapolycopene + reduced two electron carrier + dioxygen = 4-hydroxy-4,4'-diapolycopene + oxidized electron carrier + H2O
   enzyme: no enzyme assigned
   note: natural substrates, generic, polymer
   ids: MetaCyc RXN-18986
1189. 4-hydroxy-4,4'-diapolycopene + reduced two electron carrier + dioxygen = 4,4-dihydroxy-4,4'-diapolycopene + oxidized electron carrier + H2O
   enzyme: no enzyme assigned
   note: natural substrates, generic, polymer
   ids: MetaCyc RXN-18987
1190. 4,4-dihydroxy-4,4'-diapolycopene = 4,4'-diapolycopene-4-al + H2O
   enzyme: no enzyme assigned
   note: natural substrates, generic, polymer
   ids: MetaCyc RXN-18988
1191. 4,4'-diapolycopene-4-al + reduced two electron carrier + dioxygen = 4'-hydroxy-4,4'-diapolycopen-4-al + oxidized electron carrier + H2O
   enzyme: no enzyme assigned
   note: natural substrates, generic, polymer
   ids: MetaCyc RXN-18990
1192. 4'-hydroxy-4,4'-diapolycopen-4-al + reduced two electron carrier + dioxygen = 4,4'-dihydroxy-4,4'-diapolycopen-4-al + oxidized electron carrier + H2O
   enzyme: no enzyme assigned
   note: natural substrates, generic, polymer
   ids: MetaCyc RXN-18991
1193. 4,4'-dihydroxy-4,4'-diapolycopen-4-al = 4,4'-diapolycopen-4,4'-dial + H2O
   enzyme: no enzyme assigned
   note: natural substrates, generic, polymer
   ids: MetaCyc RXN-18992
1194. 4,4'-diapolycopen-4,4'-dial + H2O + oxidized electron carrier = 4,4'-diapolycopen-4-al-4'-oate + reduced two electron carrier + H+
   enzyme: no enzyme assigned
   note: natural substrates, generic, polymer
   ids: MetaCyc RXN-18994
1195. 4,4'-diapolycopen-4-al-4'-oate + H2O + oxidized electron carrier = 4,4'-diapolycopenedioate + reduced two electron carrier + H+
   enzyme: no enzyme assigned
   note: natural substrates, generic, polymer
   ids: MetaCyc RXN-18995
1196. Chi-site containing double stranded DNA with a blunt end + ATP + H2O + RecA DNA recombination and repair protein = double stranded DNA with a RecA protein loaded 3' overhang + ADP + phosphate + H+
   enzyme: no enzyme assigned
   note: natural substrates, generic, nucleotide, protein
   ids: MetaCyc RXN-19004
1197. N-acetyl-D-glucosamine-N-acetylmuramoyl-tetrapeptide = N-acetyl-D-glucosamine-(anhydrous)-N-acetylmuramoyl-tetrapeptide + H2O
   enzyme: no enzyme assigned
   note: natural substrates, generic
   ids: MetaCyc RXN-19018
1198. hydrogen peroxide + H+ + e- = H2O
   enzyme: no enzyme assigned
   note: natural substrates
   ids: MetaCyc RXN-19019
1199. glutathione + thiosulfate = S-sulfanylglutathione + sulfite + H+
   enzyme: no enzyme assigned
   note: natural substrates
   ids: MetaCyc RXN-19033
1200. 1,1-ethanediol = acetaldehyde + H2O
   enzyme: no enzyme assigned
   note: natural substrates
   ids: MetaCyc RXN-19035
1201. all-trans-4,4'-diaponeurosporene + dioxygen + reduced two electron carrier = 4,4'-diaponeurosporen-1-ol + H2O + oxidized electron carrier
   enzyme: no enzyme assigned
   note: natural substrates, generic
   ids: MetaCyc RXN-19152
1202. 4,4'-diaponeurosporen-1-ol + dioxygen + reduced two electron carrier = 4,4'-diaponeurosporen-1,1-diol + H2O + oxidized electron carrier
   enzyme: no enzyme assigned
   note: natural substrates, generic
   ids: MetaCyc RXN-19153
1203. 4,4'-diaponeurosporen-1,1-diol = 4,4'-diaponeurosporenal + H2O
   enzyme: no enzyme assigned
   note: natural substrates
   ids: MetaCyc RXN-19154
1204. myxocoxanthin + dioxygen + reduced two electron carrier = hydroxydeoxyflexixanthin + H2O + oxidized electron carrier
   enzyme: no enzyme assigned
   note: natural substrates, generic
   ids: MetaCyc RXN-19180
1205. hydroxydeoxyflexixanthin + dioxygen + reduced two electron carrier = dihydroxydeoxyflexixanthin + H2O + oxidized electron carrier
   enzyme: no enzyme assigned
   note: natural substrates, generic
   ids: MetaCyc RXN-19181
1206. dihydroxydeoxyflexixanthin = deoxyflexixanthin + H2O
   enzyme: no enzyme assigned
   note: natural substrates
   ids: MetaCyc RXN-19182
1207. 7,8-dihydroneoxanthin + dioxygen + reduced two electron carrier = 8-hydroxy-trans-neoxanthin + H2O + oxidized electron carrier
   enzyme: no enzyme assigned
   note: natural substrates, generic
   ids: MetaCyc RXN-19204
1208. 8-hydroxy-trans-neoxanthin + dioxygen + reduced two electron carrier = 8,8-dihydroxy-trans-neoxanthin + H2O + oxidized electron carrier
   enzyme: no enzyme assigned
   note: natural substrates, generic
   ids: MetaCyc RXN-19205
1209. 8,8-dihydroxy-trans-neoxanthin = fucoxanthinol + H2O
   enzyme: no enzyme assigned
   note: natural substrates
   ids: MetaCyc RXN-19206
1210. urolithin M7 + reduced two electron carrier = urolithin A + H2O + oxidized electron carrier
   enzyme: no enzyme assigned
   note: natural substrates, generic
   ids: MetaCyc RXN-19219
1211. urolithin M6 + reduced two electron carrier = urolithin M7 + H2O + oxidized electron carrier
   enzyme: no enzyme assigned
   note: natural substrates, generic
   ids: MetaCyc RXN-19220
1212. urolithin E + reduced two electron carrier = urolithin M7 + H2O + oxidized electron carrier
   enzyme: no enzyme assigned
   note: natural substrates, generic
   ids: MetaCyc RXN-19221
1213. urolithin M5 + reduced two electron carrier = urolithin E + H2O + oxidized electron carrier
   enzyme: no enzyme assigned
   note: natural substrates, generic
   ids: MetaCyc RXN-19222
1214. urolithin M5 + reduced two electron carrier = urolithin D + H2O + oxidized electron carrier
   enzyme: no enzyme assigned
   note: natural substrates, generic
   ids: MetaCyc RXN-19223
1215. [RBR-type E3 ubiquitin transferase]-S-ubiquitinyl-L-cysteine + [protein]-L-lysine = [RBR-type E3 ubiquitin transferase]-L-cysteine + [protein]-N6-monoubiquitinyl-L-lysine + H+
   enzyme: no enzyme assigned
   note: natural substrates, protein
   ids: MetaCyc RXN-19354
1216. adenosylcob(III)alamin-[corrinoid adenosyltranferase] + apo-[base-off/His-on B12-enzyme] + H+ = holo-[base-off/His-on B12-enzyme] + [corrinoid adenosyltransferase]
   enzyme: no enzyme assigned
   note: natural substrates, protein
   ids: MetaCyc RXN-19365
1217. cob(I)alamin-[cyanocobalamin reductase CblC] + [oxidized flavoprotein] + H+ = cob(II)alamin-[cyanocobalamin reductase CblC] + [reduced flavoprotein]
   enzyme: no enzyme assigned
   note: natural substrates, generic, protein
   ids: MetaCyc RXN-19371
1218. D-cysteine = hydrogen sulfide + 2-aminoprop-2-enoate
   enzyme: no enzyme assigned
   note: natural substrates
   ids: MetaCyc RXN-19381
1219. lisdexamfetamine + H2O = (S)-amphetamine + L-lysine
   enzyme: no enzyme assigned
   note: natural substrates
   ids: MetaCyc RXN-19388
1220. (Z)-methyl(oxido)(1-phenylpropan-2-ylidene)azanium = phenylacetone
   enzyme: no enzyme assigned
   note: natural substrates
   ids: MetaCyc RXN-19395
1221. 5-amino-6-(5-phospho-D-ribosylamino)uracil + H2O = 5,6-diaminouracil + D-ribofuranose 5-phosphate
   enzyme: no enzyme assigned
   note: natural substrates
   ids: MetaCyc RXN-19407
1222. 4-hydroxy-4-(4-hydroxy-3-methoxyphenyl)-tetrahydrofuro[3,4-c]furan-1-one = 4-(4-hydroxy-3-methoxybenzoyl)-3-(hydroxymethyl)oxolan-2-one
   enzyme: no enzyme assigned
   note: natural substrates
   ids: MetaCyc RXN-19412
1223. (-)-matairesinol = 7(8),7'(8')-tetrahydroisojusticidin B
   enzyme: no enzyme assigned
   note: natural substrates
   ids: MetaCyc RXN-19422
1224. 12alpha-hydroxy-3-oxochol-4-en-24-oyl-CoA + H2O = 12-alpha-hydroxy-3 oxochol-4-enoate + coenzyme A + H+
   enzyme: no enzyme assigned
   note: natural substrates
   ids: MetaCyc RXN-19430
1225. 12alpha-hydroxy-3-oxochol-4,6-dien-24-oyl-CoA + H2O = 12-alpha-hydroxy-3 oxochola-4,6-dienoate + coenzyme A + H+
   enzyme: no enzyme assigned
   note: natural substrates
   ids: MetaCyc RXN-19431
1226. 12alpha-hydroxy-3-oxocholan-24-oyl-CoA + H2O = 3-dehydrodeoxycholate + coenzyme A + H+
   enzyme: no enzyme assigned
   note: natural substrates
   ids: MetaCyc RXN-19432
1227. (salicyl)adenylate + non-ribosomal peptide synthase = salicyl-[non-ribosomal peptide synthase] + AMP + H+
   enzyme: no enzyme assigned
   note: natural substrates, generic, protein
   ids: MetaCyc RXN-19443
1228. 2-thiouracil = 2-sulfanyl-3,4-dihydropyrimidin-4-one
   enzyme: no enzyme assigned
   note: natural substrates
   ids: MetaCyc RXN-19525
1229. toxoflavin + L-dithiothreitol = dihydrotoxoflavin + oxidized dithiothreitol
   enzyme: no enzyme assigned
   note: natural substrates, generic
   ids: MetaCyc RXN-19527
1230. S-(6-hydroxy-4-methylhexan-4-yl)-L-cysteine = 2-aminoprop-2-enoate + 3-methyl-3-sulfanylhexan-1-ol
   enzyme: no enzyme assigned
   note: natural substrates
   ids: MetaCyc RXN-19545
1231. S-(1-hydroxyhexan-3-yl)-L-cysteine = 2-aminoprop-2-enoate + 3-sulfanylhexan-1-ol
   enzyme: no enzyme assigned
   note: natural substrates
   ids: MetaCyc RXN-19548
1232. S-(4-hydroxy-3-methylbutan-2-yl)-L-cysteine = 2-aminoprop-2-enoate + 2-methyl-3-sulfanylbutan-1-ol
   enzyme: no enzyme assigned
   note: natural substrates
   ids: MetaCyc RXN-19551
1233. S-(5-hydroxypentan-3-yl)-L-cysteine = 2-aminoprop-2-enoate + 3-sulfanylpentan-1-ol
   enzyme: no enzyme assigned
   note: natural substrates
   ids: MetaCyc RXN-19553
1234. S-(4-hydroxy-2-methylpentan-2-yl)-L-cysteine = 2-aminoprop-2-enoate + 4-methyl-4-sulfanylpentan-2-ol
   enzyme: no enzyme assigned
   note: natural substrates
   ids: MetaCyc RXN-19555
1235. S-(4-oxo-2-methylpentan-2-yl)-L-cysteine = 2-aminoprop-2-enoate + 4-methyl-4-sulfanylpentan-2-one
   enzyme: no enzyme assigned
   note: natural substrates
   ids: MetaCyc RXN-19557
1236. S-benzyl-L-cysteine = 2-aminoprop-2-enoate + benzyl thiol
   enzyme: no enzyme assigned
   note: natural substrates
   ids: MetaCyc RXN-19559
1237. S-ethyl-L-cysteine = 2-aminoprop-2-enoate + ethanethiol
   enzyme: no enzyme assigned
   note: natural substrates
   ids: MetaCyc RXN-19561
1238. L-djenkolate = S-(sulfanylmethyl)-L-cysteine + 2-aminoprop-2-enoate
   enzyme: no enzyme assigned
   note: natural substrates
   ids: MetaCyc RXN-19582
1239. S-fenclorimyl-L-cysteine = 2-aminoprop-2-enoate + 6-chloro-2-phenyl-4-sulfanylpyrimidine
   enzyme: no enzyme assigned
   note: natural substrates
   ids: MetaCyc RXN-19584
1240. 2,2-dichloroacetate + H2O = glyoxylate + chloride + H+
   enzyme: no enzyme assigned
   note: natural substrates
   ids: MetaCyc RXN-19609
1241. S-(2-chlorocarboxymethyl)-glutathione + H2O = glyoxylate + glutathione + chloride + H+
   enzyme: no enzyme assigned
   note: natural substrates
   ids: MetaCyc RXN-19612
1242. oxidized TorY protein + e- = reduced TorY protein
   enzyme: no enzyme assigned
   note: natural substrates, generic, protein
   ids: MetaCyc RXN-19615
1243. coprogen + Fe3+ = iron(III)-coprogen + H+
   enzyme: no enzyme assigned
   note: natural substrates
   ids: MetaCyc RXN-19632
1244. (+)-cis,trans-nepetalactol = cis-trans-iridodial
   enzyme: no enzyme assigned
   note: natural substrates
   ids: MetaCyc RXN-19642
1245. UDP-N-acetyl-alpha-D-glucosamine + lipid A-core oligosaccharide (E. coli K-12 core type) = lipid A-core oligosaccharide (E. coli K-12 core type with D-GlcNAc) + UDP + H+
   enzyme: no enzyme assigned
   note: natural substrates, generic, polymer
   ids: MetaCyc RXN-19737
1246. (+)-valencene + reduced [NADPH-hemoprotein reductase] + dioxygen = (+)-nootkatol + oxidized [NADPH-hemoprotein reductase] + H2O
   enzyme: no enzyme assigned
   note: A heme-thiolate protein (P-450). The enzyme from the plant |FRAME: TAX-35626| also hydroxylates valencene at C-2 to give the α-hydroxy compound, nootkatol, and this is converted into nootkatone. 5-Epiaristolochene and epieremophilene are hydroxylated at C-2 to give a 2β-hydroxy derivative which is not further oxidized.; natural substrates, generic, protein
   ids: MetaCyc RXN-19787
1247. (+)-nootkatol + reduced [NADPH-hemoprotein reductase] + dioxygen = (+)-nootkatone + oxidized [NADPH-hemoprotein reductase] + H2O
   enzyme: no enzyme assigned
   note: A heme-thiolate protein (P-450). The enzyme from the plant |FRAME: TAX-35626| also hydroxylates valencene at C-2 to give the α-hydroxy compound, nootkatol, and this is converted into nootkatone. 5-Epiaristolochene and epieremophilene are hydroxylated at C-2 to give a 2β-hydroxy derivative which is not further oxidized.; natural substrates, generic, protein
   ids: MetaCyc RXN-19788
1248. dTDP-viosamine + N10-formyltetrahydrofolate = dTDP-4-formamido-4,6-dideoxy-alpha-D-glucose + tetrahydrofolate + H+
   enzyme: no enzyme assigned
   note: natural substrates
   ids: MetaCyc RXN-19790
1249. [fatty acid-binding protein] + fatty acid = fatty acid-[fatty acid-binding protein]
   enzyme: no enzyme assigned
   note: natural substrates, protein
   ids: MetaCyc RXN-19808
1250. ATP + fatty acid-[fatty acid-binding protein] = ADP + acyl-phosphate-[fatty acid-binding protein]
   enzyme: no enzyme assigned
   note: natural substrates, generic, protein
   ids: MetaCyc RXN-19809
1251. acyl-phosphate-[fatty acid-binding protein] + fatty acid = acyl phosphate + fatty acid-[fatty acid-binding protein]
   enzyme: no enzyme assigned
   note: natural substrates, generic, protein
   ids: MetaCyc RXN-19810
1252. 14alpha-methylsteroid + dioxygen + reduced [NADPH-hemoprotein reductase] = 14alpha-hydroxymethylsteroid + H2O + oxidized [NADPH-hemoprotein reductase]
   enzyme: no enzyme assigned
   note: natural substrates, generic, protein
   ids: MetaCyc RXN-19828
1253. 14alpha-hydroxymethylsteroid + dioxygen + reduced [NADPH-hemoprotein reductase] = 14alpha-formylsteroid + H2O + oxidized [NADPH-hemoprotein reductase]
   enzyme: no enzyme assigned
   note: natural substrates, generic, protein
   ids: MetaCyc RXN-19829
1254. 14alpha-formylsteroid + dioxygen + reduced [NADPH-hemoprotein reductase] = Delta14steroid + formate + H2O + oxidized [NADPH-hemoprotein reductase] + H+
   enzyme: no enzyme assigned
   note: natural substrates, generic, protein
   ids: MetaCyc RXN-19830
1255. obtusifoliol + dioxygen + reduced [NADPH-hemoprotein reductase] = 30-hydroxyobtusifoliol + H2O + oxidized [NADPH-hemoprotein reductase]
   enzyme: no enzyme assigned
   note: natural substrates, generic, protein
   ids: MetaCyc RXN-19831
1256. 30-hydroxyobtusifoliol + dioxygen + reduced [NADPH-hemoprotein reductase] = 30-oxoobtusifoliol + H2O + oxidized [NADPH-hemoprotein reductase]
   enzyme: no enzyme assigned
   note: natural substrates, generic, protein
   ids: MetaCyc RXN-19832
1257. (indol-3-yl)acetonitrile + oxidized [NADPH-hemoprotein reductase] = dehydro(indole-3-yl)acetonitrile + reduced [NADPH-hemoprotein reductase]
   enzyme: no enzyme assigned
   note: natural substrates, generic, protein
   ids: MetaCyc RXN-19834
1258. 3-(1H-indol-3-yl)propanoate + hydroxyl radical = 3-(1H-indol-3-yl)propanoate cation radical + H2O
   enzyme: no enzyme assigned
   note: natural substrates
   ids: MetaCyc RXN-19899
1259. 3-(1H-indol-3-yl)propanoate cation radical + superoxide + H+ = kynurate
   enzyme: no enzyme assigned
   note: natural substrates
   ids: MetaCyc RXN-19900
1260. L-tyrosinal = (2S)-2-[(E)-[(2S)-2-amino-3-(4-hydroxyphenyl)propylidene]amino]-3-(4-hydroxyphenyl)propanal + H2O + H+
   enzyme: no enzyme assigned
   note: natural substrates
   ids: MetaCyc RXN-19917
1261. (2S)-2-[(E)-[(2S)-2-amino-3-(4-hydroxyphenyl)propylidene]amino]-3-(4-hydroxyphenyl)propanal + reduced two electron carrier = 4-{[(2S,5S)-5-[(4-hydroxyphenyl)methyl] piperazin-2-yl]methyl}phenol + H2O + oxidized electron carrier
   enzyme: no enzyme assigned
   note: natural substrates, generic
   ids: MetaCyc RXN-19918
1262. [protein]-N6-[1,1-(5-adenosylyl-alpha-D-ribose-1,2-di-O-yl)ethyl]-L-lysine + H2O = [protein]-L-lysine + 2''-O-acetyl-ADP-ribose
   enzyme: no enzyme assigned
   note: natural substrates, protein
   ids: MetaCyc RXN-19920
1263. 2''-O-acetyl-ADP-ribose = 3''-O-acetyl-ADP-ribose
   enzyme: no enzyme assigned
   note: natural substrates
   ids: MetaCyc RXN-19921
1264. [RNA] containing guanosine = [RNA]-3'-guanosine-2,3'-cyclophosphate + 5'-hydroxy-ribonucleotide-3'-[RNA]
   enzyme: no enzyme assigned
   note: natural substrates, generic, nucleotide
   ids: MetaCyc RXN-19926
1265. [RNA] containing adenosine = [RNA]-3'-adenosine-2,3'-cyclophosphate + 5'-hydroxy-ribonucleotide-3'-[RNA]
   enzyme: no enzyme assigned
   note: natural substrates, generic, nucleotide
   ids: MetaCyc RXN-19930
1266. [RNA] containing cytidine-adenosine pair = [RNA]-3'-cytidine-2,3'-cyclophosphate + 5'-hydroxy-adenosine-3'-[RNA]
   enzyme: no enzyme assigned
   note: natural substrates, generic
   ids: MetaCyc RXN-19939
1267. [protein disulfide isomerase] carrying a disulfide bond + protein with reduced L-cysteine residues = [protein disulfide isomerase] with reduced L-cysteine residues + protein with a disulfide bond
   enzyme: no enzyme assigned
   note: natural substrates, generic, protein
   ids: MetaCyc RXN-19952
1268. [2-Cys peroxiredoxin] with reduced L-cysteine residues + organic hydroperoxide = [2-Cys peroxiredoxin] with hydroxylated L-cysteine + alcohol
   enzyme: no enzyme assigned
   note: natural substrates, generic
   ids: MetaCyc RXN-19953